Data on one enzyme class from the literature (BRENDA)

Reaction and mechanism:
- UDP-glucose + a flavonol 3-O-beta-D-glucosyl-(1->2)-beta-D-glucoside = UDP + a flavonol 3-O-beta-D-glucosyl-(1->2)-beta-D-glucosyl-(1->2)-beta-D-glucoside (one of three specific glucosyltransferases in pea, Pisum sativum, that successively add a beta-D-glucosyl group first to O-3 of kaempferol, and then to O-2 of the previously added glucosyl group giving the 3-O-sophoroside and then the 3-O-sophorotrioside, see also EC 2.4.1.91 flavonol 3-O-glucosyltransferase, and EC 2.4.1.239 flavonol-3-O-glucoside glucosyltransferase); Pisum sativum [Shute 1979]

Natural substrates and products:
- involved in the biosynthesis of flavonol triglucosides; Pisum sativum [Shute 1979]
- one of three glucosyl transferases involved in the biosynthesis of flavonol-3-triglucosides; Pisum sativum [Jourdan 1982]

Substrates and products:
- glucosylation of kaempferol and quercetin in the 3-position to form the 3-O-triglucoside, reaction proceeds from the aglycone via the mono- and diglucoside intermediates, this reaction sequence is probably associated with three distinct enzyme activities; Pisum sativum [Shute 1979]
- no glucosylation of pelargonidin, naringenin, naringin and p-coumaric acid by the three flavonol:glucosyltransferases, not: ADP-glucose, GDP-glucose, kaempferol, kaempferol monoglucoside, quercetin-3-rutinoside; Pisum sativum [Jourdan 1982]
- TDP-glucose + a flavonol 3-O-beta-D-glucosyl-(1-2)-beta-D-glucoside -> TDP + a flavonol 3-O-beta-D-glucosyl-(1-2)-beta-D-glucosyl-(1-2)-beta-D-glucoside (3fold lower rate than with UDP-glucose as glucosyl donor); Pisum sativum [Jourdan 1982]
- UDP-glucose + a flavonol 3-O-beta-D-glucosyl-(1-2)-beta-D-glucoside -> UDP + a flavonol 3-O-beta-D-glucosyl-(1-2)-beta-D-glucosyl-(1-2)-beta-D-glucoside (highly specific enzyme, specific for flavonol-3-O-diglucosides, 3fold higher rate than with TDP-glucose as glucosyl donor); Pisum sativum [Jourdan 1982]
- UDP-glucose + kaempferol 3-O-beta-D-glucosyl-(1-2)-beta-D-glucoside -> UDP + kaempferol 3-O-beta-D-glucosyl-(1-2)-beta-D-glucosyl-(1-2)-beta-D-glucoside; Pisum sativum [Shute 1979]
- UDP-glucose + kaempferol 3-O-beta-D-glucosyl-(1-2)-beta-D-glucoside -> UDP + kaempferol 3-O-beta-D-glucosyl-(1-2)-beta-D-glucosyl-(1-2)-beta-D-glucoside (best substrate); Pisum sativum [Jourdan 1982]
- UDP-glucose + myricetin 3-O-beta-D-glucosyl-(1-2)-beta-D-glucoside -> UDP + myricetin 3-O-beta-D-glucosyl-(1-2)-beta-D-glucosyl-(1-2)-beta-D-glucoside (32% of the activity with kaempferol 3-O-beta-D-glucosyl-(1-2)-beta-D-glucoside); Pisum sativum [Jourdan 1982]
- UDP-glucose + quercetin 3-O-beta-D-glucosyl-(1-2)-beta-D-glucoside -> UDP + quercetin 3-O-beta-D-glucosyl-(1-2)-beta-D-glucosyl-(1-2)-beta-D-glucoside; Pisum sativum [Shute 1979]
- UDP-glucose + quercetin 3-O-beta-D-glucosyl-(1-2)-beta-D-glucoside -> UDP + quercetin 3-O-beta-D-glucosyl-(1-2)-beta-D-glucosyl-(1-2)-beta-D-glucoside (14% of the activity with kaempferol 3-O-beta-D-glucosyl-(1-2)-beta-D-glucoside); Pisum sativum [Jourdan 1982]

Cofactors:
- no cofactor requirement; Pisum sativum [Jourdan 1982]

Metals and ions:
- not activated by divalent cations, 0.1-10 mM; Pisum sativum [Jourdan 1982]

Inhibitors (-):
- not inhibited by divalent cations, 0.1-10 mM, EDTA, EGTA, no substrate inhibition; Pisum sativum [Jourdan 1982]
- UDP (product inhibition, 0.25 mM, 50% inhibition); Pisum sativum [Jourdan 1982]

KM:
- 0.008 mM for kaempferol 3-O-beta-D-glucosyl-(1-2)-beta-D-glucoside (pH 7.3, 30°C); Pisum sativum [Jourdan 1982]
- 0.8 mM for UDP-glucose (pH 7.3, 30°C); Pisum sativum [Jourdan 1982]

Source tissue:
- leaf (young leaf tissues have much higher levels of glucosyltransferase activity than the petioles and internodes); Pisum sativum [Shute 1979]
- seedling (light-grown, one week old); Pisum sativum [Jourdan 1982]
- seedling (young, light-grown, much higher levels of glucosyltransferase activity in young leaf tissues than in petioles and internodes); Pisum sativum [Shute 1979]

pH optimum:
- 7.3 (assay at); Pisum sativum [Shute 1979]
- 7.6 (in 0.2 M Tris-HCl buffer, two pH optima, equally active in 0.2 M Tris-HCl and 0.2 M glycine-NaOH buffer); Pisum sativum [Jourdan 1982]
- 8.3 (in 0.2 M glycine-NaOH buffer, two pH optima, equally active in 0.2 M Tris-HCl and 0.2 M glycine-NaOH buffer); Pisum sativum [Jourdan 1982]

Temperature optimum:
- 30 °C (assay at); Pisum sativum [Jourdan 1982, Shute 1979]

Storage:
- -15°C or room temperature, partially purified enzyme, 36 h, 80% loss of activity; Pisum sativum [Jourdan 1982]
- 4°C, 2 weeks, stable; Pisum sativum [Jourdan 1982]

Purification:
- 30.7fold, separation of three distinct flavonol:glucosyltransferases; Pisum sativum [Jourdan 1982]

Enzyme: EC 2.4.1.240: flavonol-3-O-glycoside glucosyltransferase.
Synonyms: UDP-glucose:glucosyltransferase
KEGG pathways: Biosynthesis of secondary metabolites; Flavone and flavonol biosynthesis
MetaCyc pathways: kaempferol triglucoside biosynthesis; quercetin triglucoside biosynthesis
Protein:
- var. Alaska; Pisum sativum [Jourdan 1982, Shute 1979]
Names used:
- UDP-glucose:glucosyltransferase; Pisum sativum [Jourdan 1982]

References:
[Jourdan 1982] Jourdan, P.S.; Mansell, R.L. Isolation and partial characterization of three glucosyl transferases involved in the biosynthesis of flavonol triglucosides in Pisum sativum L (1982), Arch. Biochem. Biophys., 213, 434-443.
[Shute 1979] Shute, J.L.; Jourdan, P.S.; Mansell, R.L. UDP-glucose:glucosyltransferase activity involved in the biosynthesis of flavonol triglucosides in Pisum sativum L. seedlings (1979), Z. Naturforsch. C, 34, 738-741.